MNXR197889: D-dopachrome carboxy-lyase

Reaction: CO2 (MNXM13) + 5,6-dihydroxyindole (MNXM730705) = H(+) (MNXM1) + D-dopachrome (MNXM726110)
Mass and charge balanced.
EC numbers: 4.1.1.84 (D-dopachrome decarboxylase)

The same reaction in each source database:
- KEGG R07313 (D-dopachrome carboxy-lyase): D-Dopachrome <=> 5,6-Dihydroxyindole + CO2
- MetaCyc 4.1.1.84-RXN: D-dopachrome + H+ => 5,6-dihydroxyindole + CO2
- Rhea 18441: D-dopachrome + H(+) = 5,6-dihydroxyindole + CO2
- ModelSEED rxn05062 (D-dopachrome carboxy-lyase; D-dopachrome carboxy-lyase (5,6-dihydroxyindole-forming); D-dopachrome decarboxylase; D-dopachrome tautomerase; D-tautomerase; R07313; phenylpyruvate tautomerase II): H+ + D-Dopachrome = CO2 + DHI
